4-t-Butylbenzoic acid
KEGG compound C14535
Also called: p-tert-Butylbenzoic acid

Properties
- Formula: C11H14O2
- Exact mass: 178.0994
- Mol weight: 178.23

Cross-references
- CAS: 98-73-7
- PubChem: 17395535
- ChEBI: 34443
- PDB-CCD: 5R0[PDBj]
- NIKKAJI: J35.624G
